Possible Homo sapiens genes, matched automatically to the figure's text: SIRT3, UCP1, GPX1, SOD2

Caption: PGC-1α coactivates ERRα to stimulate the expression of mSIRT3, which, in turn, increases the expression of the ROS-detoxifying enzymes GPx1 and SOD2 to suppress the ROS levels. Meanwhile, ectopic expression of SIRT3 leads to an increase of CREB phosphorylation, which subsequently stimulates the expression of PGC-1α and its target gene UCP1, finally decreasing intracellular ROS level. SIRT3 is also involved in mitochondrial biogenesis.
Paper: Sirtuin 3, a New Target of PGC-1α, Plays an Important Role in the Suppression of ROS and Mitochondrial Biogenesis. Xingxing Kong, et al. PLoS One. 2010;5(7):e11707. PMC2908542, F8
Pathway figure: Sirtuin 3, a New Target of PGC-1A, Plays an Important Role in the Suppression of ROS and Mitochondrial Biogenesis
